Footprint of Kynurenine Pathway in Cardiovascular Diseases
The Footprint of Kynurenine Pathway in Cardiovascular Diseases. Moein Ala, et al. Int J Tryptophan Res. 2022;15:11786469221096643. PMC9248048, F3

The effect of kynurenine and its metabolites on atherosclerosis. Inflammation and accumulation of oxidized lipoprotein stimulate the expression of IDO in inflammatory cells such as macrophages. Increased production of kynurenine accelerates T Reg cells differentiation and alleviates local inflammatory response. Kynurenine metabolites, particularly 3-hydroxyanthranilic acid, can vigorously decrease inflammatory cytokines release. In addition, 3-hydroxyanthranilic acid prevents the uncontrolled release of chemokines and hinders the infiltration of inflammatory cells into the vessel’s wall. It has been reported that 3-hydroxyanthranilic acid can attenuate hepatic lipogenesis and decrease blood level of LDL by downregulating SREBP-2, HMGCR, and ApoB.

Automatic matches of the figure's words to Homo sapiens gene names (unchecked): APOB, HMGCR, AHR, CXCL1
Automatic matches of the figure's words to Mus musculus gene names (unchecked): Apob, Hmgcr, Ahr, Cxcl1
